SLC9A9
Organism: Homo sapiens
Identifier: Q8IVB4
Protein name: Sodium/hydrogen exchanger 9

Regulation collected from pathway and interaction resources:
AR (Androgen receptor) regulates transcription of SLC9A9 [HTRIdb; PMID 20610535]
FOXP3 (Forkhead box protein P3) regulates transcription of SLC9A9 [HTRIdb; PMID 20554955]

Intercellular roles and location: intracellular, plasma membrane, receptor, transmembrane